Dlgap4 (MGI:MGI:2138865)
Organism: Mus musculus
Type: Gene Ontology causal activity model

Annotated activities:
- Dlgap4 has protein binding; input Rabl2; occurs in testis [PMID 23055941]
Other statements:
- Dlgap4 (located in synapse) [PMID 15024750]